cdx1b (ZFIN:ZDB-GENE-070615-29)
Organism: Danio rerio
Type: Gene Ontology causal activity model

Annotated activities:
- cdx1b has DNA-binding transcription factor activity; input foxa2 [PMID 18234726]
- cdx1b acts causally upstream of or within epithelial cell differentiation [PMID 18804112]
- cdx1b acts causally upstream of or within positive regulation of DNA-templated transcription [PMID 18234726]
- cdx1b acts causally upstream of or within liver development [PMID 18234726]
- cdx1b acts causally upstream of or within pancreas development [PMID 18234726]
- cdx1b acts causally upstream of or within digestive tract development [PMID 19253392]
- cdx1b acts causally upstream of or within endoderm formation [PMID 18234726]
- cdx1b acts causally upstream of or within intestinal epithelial cell differentiation [PMID 19253392]
- cdx1b acts causally upstream of or within digestive tract morphogenesis [PMID 18234726]
- cdx1b acts causally upstream of or within epithelial cell proliferation [PMID 18804112]
- cdx1b has sequence-specific DNA binding; input foxa2 [PMID 18234726]